# SgaR regulon

Organism: Yersinia pestis KIM
Source: RegPrecise 3
Regulator type: Transcription factor
Regulation mode: repressor
Size: 2 genes in 2 operons
Method: comparative genomics reconstruction; positions are relative to the first gene's start codon

Regulated operons:
- sgaR. Sites: AATTGATAGCGCTATCTGGT at -190 (score 5.9); ATCTGGTAGCGCTATCAAAA at -177 (score 5.9); TTGTGATAGCGCTATCATTT at -156 (score 6.3). Genes: sgaR (y1619): Ascorbate utilization transcriptional regulator SgaR, LacI family.
- sgaA. Sites: AAATGATAGCGCTATCACAA at -128 (score 6.3); TTTTGATAGCGCTACCAGAT at -107 (score 5.9); ACCAGATAGCGCTATCAATT at -94 (score 5.9). Genes: sgaA (y1618): Ascorbate-specific PTS system, EIIA component (EC 2.7.1.-).

Biological process: Ascorbate utilization
Effector: Ascorbate-6-phosphate
Regulator family: LacI
Regulator locus tag: y1619
Regulog: SgaR - Enterobacteriales
